Relations of Homo sapiens XBP1 in PhosphoSitePlus, through Pathway Commons

XBP1 has its phosphorylation controlled by MAPK3 [PMID 23186163, 23277279, 23312004, 23749302, 24719451, 27251275].